# IL-5 receptor-IL-5 complex, high affinity

Organism: Homo sapiens
Source: CORUM
Cell line: eosinophilic HL-60 cells
Purification: cross-linking study
Reference: PMID 1833065

Subunits (3):
- IL5 (interleukin 5): Interleukin-5
- CSF2RB (colony stimulating factor 2 receptor subunit beta): Cytokine receptor common subunit beta
- IL5RA (interleukin 5 receptor subunit alpha): Interleukin-5 receptor subunit alpha

Synonyms: CSF2RB-IL5RA-IL-5 complex; IL-5Ralpha/IL-3Rbeta receptor-IL-5 complex, high affinity; IL-5 receptor complex, high-affinity; IL-5-IL5RA-IL5RB complex, high affinity
Functions: interleukin-5 receptor activity; immune response; cytokine-mediated signaling pathway; eosinophil differentiation; response to cytokine; interleukin-5-mediated signaling pathway
Drugs: The monoclonal antibodies reslizumab (Sch 55700) and mepolizumab (SB-240563) function as IL-5 antagonist. By binding to IL-5 the drugs prevent IL-5 from associating with the IL-5 receptor complex alpha-chain (IL5RA) on the surface of eosinophils (PMID: 10514907; 27621657; 10565825; 20371394). Benralizumab (MEDI-563) is a monoclonal antibody that specifically binds to the alpha chain of the interleukin 5 receptor (IL5RA) and thus inhibits IL-5 receptor signaling (PMID: 20513525).
